Salmonella enterica serotype O:39 O antigen biosynthesis

Organisms with evidence: Bacillus subtilis subsp. subtilis str. 168, Escherichia coli str. K-12 substr. MG1655, Staphylococcus aureus, Bacillus spizizenii str. W23, Escherichia coli, Escherichia coli O157:H7
Source: MetaCyc
The source copy stores no step order; order and directions below are inferred from shared metabolites.

Identifier: PWY-8236
Synonyms: Salmonella enterica group Q O antigen biosynthesis
Pathway class: O-Antigen Biosynthesis
Expected taxonomic range: Bacteria

Steps:
1. UDP-N-acetyl-α-D-glucosamine + di-trans,octa-cis-undecaprenyl phosphate => N-acetyl-α-D-glucosaminyldiphospho-ditrans,octacis-undecaprenol + UMP (EC 2.7.8.33; GLCNACPTRANS-RXN)
   enzyme: UDP-N-acetylglucosamine—undecaprenyl-phosphate N-acetylglucosaminephosphotransferase [Bacillus subtilis], encoded by tagO (BSU35530); inhibited by a tunicamycin; located in plasma membrane (sensu Gram-positive Bacteria)
   enzyme: UDP-N-acetylglucosamine—undecaprenyl-phosphate N-acetylglucosaminephosphotransferase [Escherichia coli], encoded by rfe (b3784); cofactors: Mg2+; activated by CHAPS; inhibited by a tunicamycin; located in inner membrane (sensu Gram-negative Bacteria), cell wall (sensu Gram-negative Bacteria)
   enzyme: UDP-N-acetylglucosamine—undecaprenyl-phosphate N-acetylglucosaminephosphotransferase [Staphylococcus aureus], encoded by tarO (X5EH87); inhibited by a tunicamycin
   enzyme: undecaprenyl-phosphate N-acetylglucosaminyl 1-phosphate transferase [Bacillus subtilis], encoded by tarO (Q3V4K4); inhibited by a tunicamycin
   enzyme: UDP-N-acetylglucosamine—undecaprenyl-phosphate N-acetylglucosaminephosphotransferase, gene not recorded
   enzyme: UDP-N-acetylglucosamine-undecaprenyl-phosphate N-acetylglucosaminephosphotransferase [Escherichia coli], encoded by wecA
2. N-acetyl-α-D-glucosaminyldiphospho-ditrans,octacis-undecaprenol => N-acetyl-α-D-galactosaminyldiphospho-ditrans,octacis-undecaprenol (EC 5.1.3.26; RXN-14572)
   enzyme: N-acetyl-α-D-glucosaminyl-diphospho-ditrans,octacis-undecaprenol 4-epimerase [Escherichia coli], encoded by gnu (Q4KXC7), gnu (Z3206)
3. GDP-β-L-fucose + N-acetyl-α-D-galactosaminyldiphospho-ditrans,octacis-undecaprenol => GDP + alpha-L-Fuc-(1->3)-alpha-D-GalNAc-PP-Und + H+ (EC 2.4.1.-; RXN-21932)
   enzyme: GDP-Fuc:alpha-D-GalNAc-PP-Und alpha-(1,3)-fucosyltransferase, gene not recorded
4. GDP-α-D-mannose + alpha-L-Fuc-(1->3)-alpha-D-GalNAc-PP-Und => GDP + alpha-D-Man-(1->3)-alpha-L-Fuc-(1->3)-alpha-D-GalNAc-PP-Und + H+ (EC 2.4.1.-; RXN-21933)
   enzyme: GDP-Man:alpha-L-Fuc-(1,3)-alpha-D-GalNAc-PP-Und alpha-(1,3)-mannosyltransferase, gene not recorded
5. dTDP-3-acetamido-3,6-dideoxy-α-D-glucopyranose + alpha-D-Man-(1->3)-alpha-L-Fuc-(1->3)-alpha-D-GalNAc-PP-Und => dTDP + alpha-D-Qui3NAc-(1->3)-alpha-D-Man-(1->3)-alpha-L-Fuc-(1->3)-alpha-D-GalNAc-PP-Und + H+ (EC 2.4.1.-; RXN-21956)
   enzyme: dTDP-D-Qui3NAc:alpha-D-Man-(1,3)-alpha-L-Fuc-(1,3)-alpha-D-GalNAc-PP-Und alpha-(1,3)-Qui3NAc transferase, gene not recorded
6. alpha-D-Qui3NAc-(1->3)-alpha-D-Man-(1->3)-alpha-L-Fuc-(1->3)-alpha-D-GalNAc-PP-Und + H+ [out] => alpha-D-Qui3NAc-(1->3)-alpha-D-Man-(1->3)-alpha-L-Fuc-(1->3)-alpha-D-GalNAc-PP-Und [out] + H+ (RXN-22190)
   enzyme: Salmonella enterica O:39 antigen repeat unit flippase, gene not recorded
7. 2 alpha-D-Qui3NAc-(1->3)-alpha-D-Man-(1->3)-alpha-L-Fuc-(1->3)-alpha-D-GalNAc-PP-Und => Salmonella enterica serotype O:39 O antigen + di-trans,octa-cis-undecaprenyl diphosphate + H+ (EC 2.4.99.-; RXN-22191)
   enzyme: Salmonella enterica O:39 antigen polymerase, gene not recorded
   follows step 5

Genes (5): tagO, rfe, tarO, wecA, gnu
